Organism: Pseudomonas aeruginosa PAO1
Location: Cytoplasmic
General function: proteolysis
Specific function: metallopeptidase activity, metalloendopeptidase activity

## Reactions
an oligopeptide + H2O => a peptide

## Gene Ontology
Function: metallopeptidase activity; metalloendopeptidase activity
Process: proteolysis

Protein: oligopeptidase A (prlC, PA0067); also called opdA